Lochnericine (cpd08487) in ModelSEED biochemistry

formula C21H25N2O3, charge 1, mass 352.0; SMILES CC[C@@]12CC(C(=O)OC)=C3Nc4ccccc4[C@@]34CC[NH+](CC3OC31)[C@@H]24; InChIKey AUVZFRDLRJQTQF-HABJSQLJSA-O

KEGG C11676

Formed in:
- NADPH + O2 + H+ + Tabersonine => H2O + NADP + Lochnericine (rxn04097)
Consumed in:
- Lochnericine => Horhammericine (rxn04098)